Organism: Homo sapiens
Source: PhosphoSitePlus regulatory sites

Modified sites with a known effect (6):
- T125 phosphorylation: MIPQKNQtASGDSLD | process: cell cycle regulation; cytoskeletal reorganization | note: involved in the corrections of k-MT attachment errors in early mitosis, microtubule depolymerization activity | PMID 22535524
- S200 phosphorylation: EYRRHLDsSKISVLE | function: intracellular localization | process: cell cycle regulation | PMID 22535524
- S201 phosphorylation: YRRHLDSsKISVLEP | function: intracellular localization | process: cell cycle regulation | PMID 22535524
- S204 phosphorylation: HLDSSKIsVLEPPQE | function: activity, induced; intracellular localization | process: cell cycle regulation; cytoskeletal reorganization | note: involved in the corrections of k-MT attachment errors in early mitosis, microtubule depolymerization activity | PMID 22535524
- S616 phosphorylation: TTISGKGsSQWLENI | function: intracellular localization | process: cell cycle regulation | PMID 22535524
- S617 phosphorylation: TISGKGSsQWLENIQ | function: intracellular localization | process: cell cycle regulation | PMID 22535524

Protein: KIF2B (kinesin family member 2B)
Protein type: Microtubule-binding; Motor
UniProt: Q8N4N8
